Relations of Homo sapiens IFNG in Comparative Toxicogenomics Database, through Pathway Commons (part 2 of 2)
This database curates links between chemicals and genes. Its gene-to-gene pairs are inferred by rule, often only because both genes are linked to the same chemical, so the cited papers may not show a direct effect.

IFNG has its state changed by CD36 [PMID 21075133, 21327619, 35380827]; CDH13 [PMID 19159656, 28253935, 29202419, 30476760, 32620109]; CES1 [PMID 17545540, 18499340]; CP [PMID 15799959, 20801540]; CPD [PMID 13678430, 21688280]; CPS1 [PMID 13678430, 14718356]; CRH [PMID 2831029, 8888355, 15663561, 20570051]; CSF1 [PMID 8193360, 13678430]; CSF1R [PMID 7884313, 13678430]; CSF2 [PMID 8193360, 13678430]; CXCL8 [PMID 17079650, 18214930, 28238931]; CYP11B1 [PMID 15663561, 16054388, 19900470, 22172629]; CYP1A1 [PMID 17079650, 18214930, 19159656, 28253935, 29202419, 29627601 and 3 more]; CYP1A2 [PMID 17079650, 18214930, 19159656, 28253935, 29202419, 29681089 and 2 more]; CYP26A1 [PMID 11970994, 16872382, 18059332]; CYP26B1 [PMID 11970994, 16872382, 29379198]; CYP2B6 [PMID 19159656, 28253935, 29202419, 29681089, 32620109]; CYP2C19 [PMID 17079650, 17491020, 18214930, 19159656, 28253935, 29202419 and 5 more]; CYP2D6 [PMID 17079650, 18214930, 19159656, 28253935, 29202419, 29681089 and 2 more]; CYP2E1 [PMID 10573527, 13678430, 17079650, 18214930, 18845238]; CYP3A4 [PMID 17079650, 17491020, 18214930, 25451576, 27485346, 30204913 and 2 more]; CYP3A5 [PMID 17079650, 18214930, 26302866]; DDAH2 [PMID 13678430, 32135237]; DEK [PMID 17079650, 18214930, 28558019]; EDN1 [PMID 11187978, 13678430].
IFNG has its state changed by EGF [PMID 1502195, 17150331]; EPO [PMID 17079650, 18214930, 22013135]; ESR1 [PMID 13678430, 18296501]; F2 [PMID 2125206, 8408661, 13678430, 17291400, 22244921]; FTH1 [PMID 15799959]; FTL [PMID 15799959, 16822677]; FTMT [PMID 15799959, 21616139]; FXN [PMID 15799959, 16120311]; GCLC [PMID 11673643, 12504668, 16599007, 17079650, 17724089, 18214930 and 4 more]; GCLM [PMID 12975258, 13678430, 17079650, 17724089, 18214930, 32715377]; GEMIN4 [PMID 19159656, 28253935, 29202419, 32620109]; GRB14 [PMID 19159656, 27281273, 28253935, 29202419, 32620109]; GSK3B [PMID 17079650, 18214930, 25246272]; GSS [PMID 17079650, 18214930, 18487201]; GSTA1 [PMID 16890185, 17079650, 18214930]; GSTM1 [PMID 17079650, 18214930, 21925487, 25420021]; GSTP1 [PMID 19159656, 22228263, 24117884, 28253935, 29202419, 30477822 and 1 more]; HAMP [PMID 15799959, 16460831, 16648237]; HCAR2 [PMID 11970994, 16386710, 16872382]; HCAR3 [PMID 11970994, 16386710, 16872382]; HFE [PMID 10085150, 12393473, 15799959, 16823846, 16841247, 16877869 and 3 more]; HLA-B [PMID 23541086]; HLA-DRB1 [PMID 13678430, 17075829]; HMOX1 [PMID 11970994, 13678430, 15602829, 15799959, 16872382, 17079650 and 4 more]; HSD11B1 [PMID 15663561, 15877012, 16054388, 16751407, 22178014, 23264615 and 1 more].
IFNG has its state changed by HSPA1B [PMID 16513158, 17150331]; IFNA1 [PMID 16005709, 17150331]; IFNA13 [PMID 16005709, 17150331]; IFNA2 [PMID 9722937]; IL12A; IL12B; IL15; IL18; IL1A [PMID 1502195, 9278552, 13678430, 16968468, 17150331]; IL1B [PMID 1502195, 7519435, 8903404, 8982730, 9312173, 9576743 and 29 more]; IL1F10 [PMID 19159656, 28253935, 29202419, 31846791, 32620109]; IL1RN [PMID 19159656, 28253935, 29202419, 31846791, 32620109]; IL2; IL33; IL4 [PMID 12115740, 13678430]; IL5 [PMID 13678430, 18206661]; IL6 [PMID 16513158, 17150331, 19159656, 20471814, 21333594, 25133672 and 4 more]; INS [PMID 13678430, 16373398, 17079650, 18214930, 23504962, 26739624 and 1 more]; KCNQ1 [PMID 19159656, 27281273, 28253935, 29202419, 32620109]; KEAP1 [PMID 17079650, 18214930, 21972102]; KIR2DL4 [PMID 18945643]; KLF4 [PMID 17079650, 18214930, 21833590]; KNG1 [PMID 10535458, 12672649, 13678430]; LEP [PMID 9312173, 10965932, 13678430, 17150331]; MCOLN1 [PMID 17150331, 20864526].
IFNG has its state changed by MIR149 [PMID 19159656, 28253935, 29202419, 32620109, 34331613]; MIR182 [PMID 17150331, 22045813]; MIR183 [PMID 17150331, 22045813]; MIR96 [PMID 17150331, 22045813]; MPO [PMID 17079650, 17491020, 18214930, 22331489, 25531135, 26262998 and 2 more]; MT2A [PMID 15799959, 21328412]; MTHFR [PMID 16321374, 24241962]; MYC [PMID 12226097, 17079650, 18214930]; NAT2 [PMID 19159656, 28253935, 29202419, 29681089, 32620109]; NBDY [PMID 17150331, 23720494]; NFE2L2 [PMID 11287661, 17079650, 18214930, 19608619, 20124447, 22546375 and 4 more]; NGB [PMID 15799959, 17150331, 19154338]; NNMT [PMID 17079650, 18214930, 31909875]; NOS1 [PMID 10206825, 10956627, 13678430, 17098364, 25766886]; NOS2 [PMID 8975779, 9288130, 9706149, 9743513, 10188978, 10450786 and 60 more]; NOS3 [PMID 10956627, 11740345, 12677255, 13678430, 15207323, 15956360 and 12 more]; NOX5 [PMID 13678430, 18556569]; NQO1 [PMID 13678430, 17079650, 17490654, 18214930, 19608619, 21034357]; NR3C1 [PMID 15663561, 17716631]; NR3C2 [PMID 15663561, 16566900]; OTUB1 [PMID 17079650, 18214930, 35234341]; OXT [PMID 15663561, 16554389]; PARK7 [PMID 17079650, 18214930, 18331584]; PDGFRB [PMID 17079650, 18214930, 29857117]; PIK3CA [PMID 13678430, 25601987].
IFNG has its state changed by POMC [PMID 2831029, 9881897, 15663561, 16551645, 21332028, 21396343 and 1 more]; PON1 [PMID 17079650, 18214930, 20079818]; PON3 [PMID 17079650, 18214930, 20079818]; PPARG [PMID 11970994, 13678430, 16527820, 16872382]; PPCDC [PMID 17150331, 23720494]; PRKAA1 [PMID 13678430, 20580385]; PRKAA2 [PMID 19159656, 28253935, 29202419, 29753072, 32620109]; PRL [PMID 13678430, 21688280]; PSEN1 [PMID 17150331, 19159656, 21239495, 28253935, 29202419, 32620109 and 1 more]; PTGDS [PMID 11970994, 16386710, 16872382]; PTGS1 [PMID 11970994, 16386710, 16872382]; PTGS2 [PMID 13678430, 21300668]; PTMA [PMID 17079650, 18214930, 19442654]; PTPRD [PMID 19159656, 27281273, 28253935, 29202419, 32620109]; RARA [PMID 16872382]; RDH10 [PMID 11970994, 16872382, 16982809]; RFK [PMID 17079650, 18214930, 21308351]; SDR16C5 [PMID 11970994, 16872382, 27793605]; SLC11A2 [PMID 12220667, 12388109, 15799959, 16039939, 16841247, 17150331 and 4 more]; SLC16A1 [PMID 11024006, 19023563]; SLC19A1 [PMID 16321374, 25078587]; SLC22A6 [PMID 16098483, 16321374, 27377006, 28890383]; SLC22A7 [PMID 12065749, 15901346, 16321374]; SLC22A8 [PMID 16098483, 16321374, 27377006, 28890383, 35019195]; SLC29A1 [PMID 9722937, 20185188].
IFNG has its state changed by SLC30A1 [PMID 17150331, 18615482]; SLC30A2 [PMID 17065149, 17126599, 17150331, 17349999, 19494234, 19496757]; SLC30A3 [PMID 17150331, 17349999]; SLC30A5 [PMID 17150331, 17234632]; SLC30A8 [PMID 16984975, 17150331]; SLC39A1 [PMID 11301334, 12888280, 14525987, 15322118, 17126599, 17150331 and 1 more]; SLC39A2 [PMID 17079650, 18214930, 18385089]; SLC39A4 [PMID 12801924, 14709598, 15322118, 17126599, 17150331, 17202136]; SLC39A6 [PMID 12839489, 17126599, 17150331, 18272141]; SLC39A8 [PMID 15799959, 17150331, 18390834, 18556457, 22898811, 30572105]; SLC46A1 [PMID 16321374, 21879757]; SLC7A11 [PMID 17079650, 18214930, 35234341]; SLC7A7 [PMID 11544277, 13678430]; SLCO1A2 [PMID 16321374, 16702441]; SLCO1B1 [PMID 16321374, 16479312, 17079650, 18214930, 19159656, 24712521 and 4 more]; SLCO1B3 [PMID 19159656, 28253935, 29202419, 29681089, 32620109]; SMOX [PMID 17491020, 23707493, 30204913]; SNCA [PMID 17079650, 18214930, 27026137, 27424009]; SOD1 [PMID 12489993, 13678430, 15799959, 16272461]; SOD2 [PMID 11929863, 13678430, 15130278, 15799959, 17079650, 18214930 and 8 more]; SP1 [PMID 18556457, 30572105]; SRC [PMID 13678430, 18296501]; TAB2 [PMID 19159656, 28253935, 29202419, 32620109]; TBX19 [PMID 15663561, 16390921]; TF [PMID 2308257, 8782865, 11335103, 15799959, 16988841].
IFNG has its state changed by TFRC [PMID 15799959, 17091493, 17101452, 24964743, 34648132]; TGFB1 [PMID 11260395, 14732287, 17079650, 18214930, 34769192]; TMPRSS6 [PMID 15799959, 19820698, 19820699]; TNF [PMID 7532385, 9535218, 10802230, 12723939, 13678430, 15799959 and 18 more]; TP53 [PMID 12967322, 17079650, 18214930]; TRPM7 [PMID 17150331, 30770447]; TRPV1 [PMID 19159656, 26599707, 28253935, 29202419, 32620109]; TRPV5 [PMID 17150331, 23968883]; TRPV6 [PMID 17150331, 21146870]; TYR [PMID 17079650, 18214930, 20685355]; UBE2E2 [PMID 19159656, 27281273, 28253935, 29202419, 32620109]; VPS26A [PMID 19159656, 27281273, 28253935, 29202419, 32620109]; XDH [PMID 13678430, 20888885]; XPC [PMID 19159656, 26655675, 28253935, 29202419, 32620109].
IFNG is affected by (+)-taxifolin [PMID 12044887, 19103272]; (+)-trans-(S)-allethrin [PMID 9860237, 10414782, 12755381]; (-)-citrinin [PMID 12112629]; (-)-demecolcine [PMID 23649840]; (S)-colchicine [PMID 29594315]; 1,2,5,6,9,10-hexabromocyclododecane [PMID 26302867]; 1,4-benzoquinone [PMID 31248982]; 15-deoxy-delta(12,14)-prostaglandin J2 [PMID 19888466]; 17beta-estradiol [PMID 20130130]; 2,2',4,4',5,5'-hexachlorobiphenyl [PMID 15319175]; 2,4,6-trinitrobenzenesulfonic acid [PMID 11717450, 15973123, 16782535, 16867261, 19285099, 21829567 and 4 more]; 2,4-diaminotoluene [PMID 29594315]; 2-(2-amino-3-methoxyphenyl)chromen-4-one [PMID 10903806, 16427044, 18953428, 25766886, 26302867]; 22-Hydroxycholesterol [PMID 21268089]; 3,3',4,4',5-pentachlorobiphenyl [PMID 30768972]; 3,3',5,5'-tetrabromobisphenol A [PMID 26302867]; 3-chlorophenol [PMID 18486366]; 4'-methoxy-5,7-dihydroxyflavanone [PMID 28013186]; 4,4'-sulfonyldiphenol [PMID 34979203]; 4-methylhistamine [PMID 11752121, 12364868, 17346280]; 4-nitroaniline [PMID 29594315]; 4-nonylphenol [PMID 20194071]; 5'-S-methyl-5'-thioadenosine [PMID 31712395]; 5-aza-2'-deoxycytidine [PMID 16650406, 17545540]; 5-azacytidine [PMID 18829986].
IFNG is affected by 5-fluorouracil [PMID 15162350]; 9-cis-retinoic acid [PMID 17118196, 21268089]; Arsenic [PMID 20940111, 27838757, 28823652]; Arsenic Trioxide [PMID 14668793, 16914093, 23802174, 29049341, 29159556, 29950232 and 1 more]; BAY11-7085 [PMID 26302867]; Benzethonium [PMID 29594315]; CH-223191 [PMID 26134484, 32781018]; Ca ++ [PMID 26609140]; Calcimycin [PMID 1371491, 14994387]; Chitosamine [PMID 16431966, 16822504, 17238806]; Dasatinib [PMID 17962511]; Delta(9)-tetrahydrocannabinol [PMID 12446015, 12813001, 18792785, 19167098, 27769052]; Dibenzo[a,i]pyrene [PMID 29594315]; Dimaprit [PMID 11752121, 12364868, 17346280]; EPZ015666 [PMID 31712395]; FREE Fe [PMID 15799959]; GW 7647 [PMID 21268089]; Glucosamine [PMID 16431966, 16822504, 17238806]; Glyphosate [PMID 31874349]; HEME [PMID 11076874]; Iron [PMID 15799959]; KU-55933 [PMID 25352548]; LY294002 [PMID 15994321, 16427044, 26278786]; Licochalcone A [PMID 26134484]; Lipid A [PMID 16299289].
IFNG is affected by Mercury [PMID 20176347]; Monocyte locomotion inhibitory factor [PMID 16374615]; N(alpha)-methyl-L-tryptophan [PMID 31054353]; N(omega)-methyl-L-arginine [PMID 23011206]; N,N,N',N'-tetrakis(2-pyridylmethyl)ethylenediamine [PMID 17150331]; N-acetyl-L-cysteine [PMID 18849615, 22440610, 26138014, 32620109]; Niacin [PMID 19159436]; Nicotinic acid [PMID 19159436]; Nivalenol [PMID 17166736]; Nonidet P-40 [PMID 26552463]; Omeprazole [PMID 19232345]; PhIP [PMID 20702593]; Ranitidine [PMID 10569698, 11752121]; Ranitidine bismuth citrate [PMID 11076874]; Resveratrol [PMID 15779068, 16154495, 16256029, 19549798, 21340626, 21371465 and 7 more]; Ro 41-5253 [PMID 16007204, 16872382]; Rosiglitazone [PMID 17445473, 21268089]; S-nitrosoglutathione [PMID 13678430]; SB 203580 [PMID 10903806, 10952721, 16355272, 25352548, 25766886, 35006638]; SB-202190 [PMID 21333516, 26302867, 28949055, 29532501]; SR 144528 [PMID 12446015]; Salinomycin [PMID 32822738]; Silver [PMID 17996693]; Tolmetin glucuronide [PMID 26528891]; Trachelogenin [PMID 25100250].
IFNG is affected by Triptolide [PMID 15663903]; U0126 [PMID 10952721, 19888466]; Vanadium [PMID 28424066]; Vincristine [PMID 23649840]; Y-27632 [PMID 12799187]; Zinc deficiency [PMID 12812920, 16434472, 16472982, 16844947, 17150331, 18842795]; acetylsalicylic acid [PMID 15379866]; acrolein [PMID 17491020, 30204913]; acteoside [PMID 21371465, 21756928]; actinomycin D [PMID 15937643, 16085646, 26278786, 29594315]; adenine [PMID 25766886]; alclometasone dipropionate [PMID 11407316]; all-trans-retinoic acid [PMID 11970994, 15189689, 16007204, 16085646, 16292516, 16636311 and 3 more]; allopurinol [PMID 28949055]; alloxanthine [PMID 28949055]; alpha,alpha-trehalose [PMID 23011206]; alpha-methylhistamine [PMID 17346280]; amiloride [PMID 12070711]; aminoguanidine [PMID 28242320]; amiodarone [PMID 25073960]; amphotericin B [PMID 17911647, 28534445, 29594315]; anandamide [PMID 12813001]; anthra[1,9-cd]pyrazol-6(2H)-one [PMID 22440610, 26609140]; anthracen-2-amine [PMID 29594315]; anthranilic acid [PMID 15799959].
IFNG is affected by anti-HIV agent [PMID 10202824]; antigen [PMID 16160912]; apilimod [PMID 17053051, 21348542, 23890009]; aripiprazole [PMID 31476115]; arsenite(3-) [PMID 23974009, 25680285]; asbestos [PMID 25162674]; atrazine [PMID 10883730, 12504806, 15319175, 34090108]; azathioprine [PMID 29594315]; belinostat [PMID 29301935]; benzene [PMID 8193360, 15929907, 19162166]; benzo[a]pyrene [PMID 21569818, 22562770, 24289642, 27901495]; beryllium sulfate [PMID 20974702, 33197057]; betamethasone valerate [PMID 11407316]; bisphenol A [PMID 12711627, 19415476, 23606268, 24349194, 26942597, 27145005 and 4 more]; bisphenol F [PMID 34774955]; budesonide [PMID 7621058, 16160912]; butyric acid [PMID 33130239]; cadmium atom [PMID 16843830]; cadmium dichloride [PMID 11076874, 16843830, 19635391, 23038000, 26138014, 30572105]; calciol [PMID 15663561]; calcitriol [PMID 15879110, 15939587, 25458313]; cannabidiol [PMID 19167098, 27769052, 31054246]; carbamate ester [PMID 19111005, 19455394]; carbamazepine [PMID 29644860]; carbon monoxide [PMID 33603036].
IFNG is affected by carnosine [PMID 23011206]; carvedilol [PMID 15229385]; celastrol [PMID 16769766]; chloroquine [PMID 29594315]; chlorpromazine [PMID 29594315]; chlorpyrifos [PMID 16871525, 19589100]; chromium(6+) [PMID 19051261]; cimetidine [PMID 10569698]; ciprofloxacin [PMID 16006447, 16968468]; cisplatin [PMID 20959455, 29594315, 30871063]; citral [PMID 29594315]; clobenpropit [PMID 17346280]; clofibrate [PMID 12244038]; clozapine [PMID 17346280]; cobalt atom [PMID 17291400, 22173130]; cobalt dichloride [PMID 29594315]; cocaine [PMID 9787120, 16766138, 29673861]; colforsin daropate hydrochloride [PMID 18953428]; coniferyl aldehyde [PMID 27378624]; cordycepin [PMID 19051361]; cortisol [PMID 7759501, 15663561, 29594315]; crocidolite asbestos [PMID 22608188, 29507420, 29553831]; crotonaldehyde [PMID 17491020]; curcumin [PMID 16959222, 23452621]; cycloheximide [PMID 16087364].
IFNG is affected by cyclophosphamide [PMID 29594315]; cyclosporin A [PMID 1371491, 11692113, 15663561, 17475810, 24603311, 29594315]; cyfluthrin [PMID 12755381]; cytochalasin D [PMID 12799187]; dapsone [PMID 29594315]; delta8-THC [PMID 12813001]; deoxynivalenol [PMID 9194413, 9707511, 14644621, 17090620, 17166736, 19549553 and 5 more]; dexamethasone [PMID 8568266, 9743329, 10596698, 10883730, 11692113, 12504806 and 7 more]; diazinon [PMID 17499902, 19589100, 36114367]; dibutyl phthalate [PMID 29594315]; dichloroacetic acid [PMID 26343699]; diethyldithiocarbamic acid [PMID 28242320]; digoxin [PMID 29594315]; dimethyl fumarate [PMID 15663561, 30021835]; dimethyl sulfoxide [PMID 21878375, 29594315]; dioxygen [PMID 23452621]; diuron [PMID 10883730, 35967413]; docosahexaenoic acid [PMID 9415022]; doxorubicin [PMID 29959987]; dydrogesterone [PMID 16045524]; entinostat [PMID 19759901]; epinastine [PMID 16534218]; ethambutol [PMID 27933861]; ethanol [PMID 16374292, 25289771, 28013186, 28843478, 33645892, 34192554 and 2 more]; ethyl methanesulfonate [PMID 23649840].
IFNG is affected by famotidine [PMID 11752121, 12364868]; fenbendazole [PMID 35569513]; fenitrothion [PMID 12108020]; fluoranthene [PMID 18434080]; flurbiprofen [PMID 19659691]; fluticasone [PMID 10075860]; formaldehyde [PMID 12161283, 18082304, 18849615, 23649840, 24060340, 27020608]; fragrance [PMID 24768652]; gadodiamide [PMID 19404939]; gadolinium trichloride [PMID 15590129, 19404939]; gallic acid [PMID 33130239]; gemcitabine [PMID 20531411]; gemfibrozil [PMID 12244038]; genistein [PMID 15779068, 23452621]; ginsenoside Re [PMID 20230918]; gliotoxin [PMID 12112629]; glutathione [PMID 16896058, 17079650, 18214930]; herbimycin [PMID 12044887]; heroin [PMID 16766138]; hesperetin [PMID 24707119]; hexachlorobenzene [PMID 11266329, 15319175]; hexachlorocyclohexane [PMID 15319175]; histamine [PMID 10569698, 11752121, 12364868, 17346280, 29594315]; hydrogen peroxide [PMID 15748169, 29594315]; ibuprofen [PMID 14586007].
IFNG is affected by imatinib methanesulfonate [PMID 18190601, 21935477]; indirubin [PMID 11134660]; indolin-2-one [PMID 36368423]; indometacin [PMID 14586007, 16407166]; ionomycin [PMID 12812920, 15358692, 15379866, 16154495, 17475810, 17572062 and 11 more]; irbesartan [PMID 15210574]; iron chelator [PMID 15799959]; isocyanates [PMID 19111005]; isoliquiritigenin [PMID 26134484]; isoniazide [PMID 28444390]; isopentenyl diphosphate [PMID 15879110]; isoprenaline [PMID 15342205]; jaspamide [PMID 12799187]; kaempferol [PMID 18394220]; lactacystin [PMID 25766886]; lamivudine [PMID 16250037]; lansoprazole [PMID 19232345]; latrunculin B [PMID 12799187]; lead diacetate [PMID 15843504, 23928832, 29594315]; lead(II) chloride [PMID 15843504]; linoleic acid [PMID 16305726]; lipopolysaccharide [PMID 9722937, 9927516, 10223745, 10415056, 10569698, 14644621 and 59 more]; lisuride [PMID 7948314]; lithium carbonate [PMID 29594315]; lupane [PMID 16388738].
IFNG is affected by mecoprop [PMID 10883730]; medroxyprogesterone acetate [PMID 16236362]; mercury dichloride [PMID 16896058, 19635391, 20049214, 29594315]; mesalamine [PMID 27818126]; metformin [PMID 29309887]; methanol [PMID 20616203]; methcathinone [PMID 22303338]; methotrexate [PMID 16321374, 17400583, 19035488, 19100307, 29594315]; methyl isocyanate [PMID 19295137]; methylisothiazolinone [PMID 25907379, 29110394, 31629900]; methylmercury compound [PMID 18075863, 21868305]; metoxuron [PMID 10883730]; mevalonic acid [PMID 11219190, 16321392, 19589242]; mifepristone [PMID 16045524, 20363256]; minocycline [PMID 29594315]; mithramycin [PMID 18953428]; morin [PMID 22698256]; moxifloxacin [PMID 16006447]; muramyl dipeptide [PMID 16299289]; mycophenolic acid [PMID 29594315]; naringin [PMID 21500970]; nevirapine [PMID 23947594]; nickel atom [PMID 14575637, 23195993, 24768652]; nickel dichloride [PMID 21569788]; nickel sulfate [PMID 10929769, 11145678, 14650623, 15270870, 15663561, 29594315].
IFNG is affected by nicotinamide [PMID 29594315]; nifuroxazide [PMID 28949055]; nitric oxide [PMID 10909967, 13678430]; nitric oxide donor [PMID 13678430]; nitrofurazone [PMID 29594315]; nitroprusside [PMID 9201699, 11076874]; nitrososulfamethoxazole [PMID 22331489]; organometallic compound [PMID 22173130]; oridonin [PMID 31594861]; ozone [PMID 23665308, 24385016, 27058360, 27240593, 28046113, 31476115 and 1 more]; paclitaxel [PMID 29309887]; palmitoyl ethanolamide [PMID 31054246]; paracetamol [PMID 29594315]; patulin [PMID 12112629]; pentamidine [PMID 29594315]; perfluorooctane-1-sulfonic acid [PMID 21075133, 21327619]; phenethyl caffeate [PMID 18953428, 24289642]; phloretin [PMID 24707119]; phorbol 13-acetate 12-myristate [PMID 1371491, 12755381, 12812920, 14994387, 15358692, 15379866 and 19 more]; pimecrolimus [PMID 12296857]; pioglitazone [PMID 14586007]; piperacillin [PMID 29644860]; piperonyl butoxide [PMID 10414782]; platycodin D [PMID 24854572]; poly(I:C) [PMID 9328138, 23618096, 23939143, 28572013].
IFNG is affected by polycyclic arene [PMID 25048800]; polysaccharide [PMID 15894585]; prednisone [PMID 16160912]; progesterone [PMID 20130130]; prostaglandin E2 [PMID 9743329, 15788148]; protein kinase inhibitor [PMID 28003376]; pterostilbene [PMID 19549798, 22698256, 34474091]; pyrene [PMID 9258441]; pyrrolidine dithiocarbamate [PMID 8903404, 18039960, 25766886]; quartz [PMID 29729927]; quercetin [PMID 12431781, 18394220, 21756928, 22698256, 23138875]; reactive oxygen species [PMID 22440610]; resiquimod [PMID 18490488]; ribavirin [PMID 9722937, 10190717, 10770762, 17210188, 29594315]; rifampicin [PMID 27933861]; rimexolone [PMID 20363256]; ritonavir [PMID 10551732]; rotenone [PMID 15748169, 19635391]; rutin [PMID 21756928]; ruxolitinib [PMID 22941906]; silibinin [PMID 24216625, 24707119, 28914761]; silychristin [PMID 28914761]; simazine [PMID 10883730]; simvastatin [PMID 11219190, 16321392, 18453621, 19589242, 19886038, 21268089]; sirolimus [PMID 11692113, 16427044].
IFNG is affected by sodium arsenite [PMID 15116095, 17003472, 26535918, 26631322, 30021835, 32760496 and 2 more]; sodium azide [PMID 16970942]; sodium dichromate [PMID 17685462]; sodium stibogluconate [PMID 9498473, 17911647, 20102417]; spironolactone [PMID 17051331]; sulfasalazine [PMID 15269287, 17051331, 29594315]; tacrolimus hydrate [PMID 1371491, 8986461, 11407316, 11692113, 20967261, 21515370 and 2 more]; tetrachloroethene [PMID 12112628]; thalidomide [PMID 16454849]; theophylline [PMID 10596698]; thimerosal [PMID 17079650]; thymoquinone [PMID 24289642]; titanium atom [PMID 21173747]; titanium dioxide [PMID 19695317, 20005940]; tofacitinib [PMID 22941906, 33130239]; trans-piceid [PMID 21756928]; tributylstannane [PMID 29532501]; trichloroacetic acid [PMID 26343699]; trichloroethene [PMID 26343699]; trichostatin A [PMID 14575637, 29301935]; triethanolamine [PMID 29594315]; troglitazone [PMID 10441511]; urethane [PMID 18082304]; ursodeoxycholic acid [PMID 8568266]; verbascose [PMID 33130239].
IFNG is affected by vorinostat [PMID 29301935]; wortmannin [PMID 16968468, 25352548]; zafirlukast [PMID 16160912]; zidovudine [PMID 9612607]; zinc sulfate [PMID 7747530, 14650623, 21333516]; zoledronic acid [PMID 19400555].